OR5H1 (olfactory receptor, family 5, subfamily H, member 1)
Signalling relations curated in SPIKE. Organism: Homo sapiens.

Member of: Olfactory receptors-F5 (family)